# Amodiaquine hydrochloride (USP)
KEGG drug D02466
Also called: Camoquin hydrochloride (TN)

[Properties]
  Formula: C20H22ClN3O. 2HCl. 2H2O
  Exact mass: 463.1196
  Mol weight: 464.81

[Efficacy]
  Antimalarial

[Targets]
  histamine N-methyltransferase (HNMT)

[Metabolism]
  Enzyme: CYP2C8

[Class]
  Metabolizing enzyme substrate
  DG02918  CYP2C8 substrate

[Classification]
  Anatomical Therapeutic Chemical (ATC) classification > P ANTIPARASITIC PRODUCTS, INSECTICIDES AND REPELLENTS > P01 ANTIPROTOZOALS > P01B ANTIMALARIALS > P01BA Aminoquinolines > P01BA06 Amodiaquine
  Drug groups > Metabolizing enzyme substrate > DG02918  CYP2C8 substrate > DG01017  Amodiaquine
  Antimicrobials > Antiparasitics > Antmalarials > Aminoquinoline
  Drug metabolizing enzymes and transporters [br08309.html] > Drug metabolizing enzymes

[Comment]
  Aminoquinoline derivative
  ATC code: P01BA06
  Chemical structure group: DG01017

[Cross-references]
  CAS: 6398-98-7
  PubChem: 7849522
  ChEBI: 50652
  LigandBox: D02466
